tyrindoleninone (cpd46636) in ModelSEED biochemistry

formula C9H6BrNOS, charge 0, mass 256.116; SMILES CSC1=Nc2cc(Br)ccc2C1=O; InChIKey FGSMWRIKDCAOHH-UHFFFAOYSA-N

MetaCyc CPD-24355

Formed in:
- O2 + 2 tyrindoxyl => 2 H2O + 2 tyrindoleninone (rxn59639)
Consumed in:
- Donor-H2 + 2 tyrindoleninone <=> Acceptor + tyriverdin (rxn60404)